ModelSEED biochemistry: EC 1.12.2

4 reactions.

rxn15961 | hydrogen:2-(2,3-dihydropentaprenyloxy)phenazine oxidoreductase | Methanophenazine + H2 <=> Dihydromethanophenazine | EC 1.12.2.-, 1.12.98.3; KEGG R09095; MetaCyc RXN-7733; Rhea 24436, 24437, 24438, 24439; also called Methanosarcina-phenazine hydrogenase; methanophenazine hydrogenase; methylviologen-reducing hydrogenase
rxn06557 | Hydrogen:ferricytochrome-c3 oxidoreductase | 2 H2 + Ferricytochrome c3 <=> 4 H+ + Ferrocytochrome c3 | EC 1.12.2.1; KEGG R04015; not balanced as written (CPDFORMERROR)
rxn19361 | hydrogenase [ambiguous] | 2 H2 + Cytochromes-c3-Oxidized <=> 4 H+ + Cytochromes-c3-Reduced | EC 1.12.2.1; MetaCyc CYTOCHROME-C3-HYDROGENASE-RXN; also called H2:ferricytochrome c3 oxidoreductase; cytochrome c3 reductase; cytochrome hydrogenase; cytochrome-c3 hydrogenase; not balanced as written (CI:3)
rxn43860 | unnamed reaction | H2 + 2 Cytochromes-c3-Oxidized <=> 2 H+ + 2 Cytochromes-c3-Reduced | EC 1.12.2.1; MetaCyc CYTOCHROME-C3-HYDROGENASE-RXN